# Dromostanolone propionate (USAN)
KEGG drug D01534
Also called: Drostanolone propionate (JAN); Drolban (TN); Masteron (TN)

Properties
Formula: C23H36O3
Exact mass: 360.2664
Mol weight: 360.53

Efficacy
Antineoplastic, Androgen receptor agonist

Targets
NR3C4 (AR)

Pathways of the targets
Oocyte meiosis (hsa04114)
Pathways in cancer (hsa05200)

Classification
Target-based classification of drugs > Nuclear receptors > Estrogen like receptors > 3-Ketosteroid receptor > NR3C4 (AR)

Cross-references
CAS: 521-12-0
PubChem: 7848597
LigandBox: D01534
NIKKAJI: J6.610I
